Drug: Promethazine teoclate (JAN/INN)
KEGG drug D01242
Also called: Avomine (TN)

[Properties]
- Formula: C17H20N2S. C7H7ClN4O2
- Exact mass: 498.1605
- Mol weight: 499.03

[Efficacy]
- Antiallergic, H1 receptor antagonist

[Targets]
- HRH1

[Pathways of the targets]
- Calcium signaling pathway (hsa04020)
- Neuroactive ligand-receptor interaction (hsa04080)
- Inflammatory mediator regulation of TRP channels (hsa04750)

[Metabolism]
- Enzyme: CYP2D6

[Interactions]
- Drug interaction

[Class]
- Anti-allergic agent
- DG01557  Histamine receptor antagonist
- DG01482  Histamine receptor H1 antagonist
- Metabolizing enzyme substrate
- DG01644  CYP2D6 substrate

[Classification]
- Anatomical Therapeutic Chemical (ATC) classification > D DERMATOLOGICALS > D04 ANTIPRURITICS, INCL. ANTIHISTAMINES, ANESTHETICS, ETC. > D04A ANTIPRURITICS, INCL. ANTIHISTAMINES, ANESTHETICS, ETC. > D04AA Antihistamines for topical use > D04AA10 Promethazine
- Anatomical Therapeutic Chemical (ATC) classification > R RESPIRATORY SYSTEM > R06 ANTIHISTAMINES FOR SYSTEMIC USE > R06A ANTIHISTAMINES FOR SYSTEMIC USE > R06AD Phenothiazine derivatives > R06AD02 Promethazine
- Classification of Japanese OTC drugs > Agents for nervous and sensory systems > 06 Antivertigo drugs (incl. motion/morning sickness remedies)
- Risk category of Japanese OTC drugs > Designated second-class OTC drugs > Inorganic and organic chemicals > Promethazine
- Risk category of Japanese OTC drugs > Second-class OTC drugs > Inorganic and organic chemicals > Promethazine
- Drug groups > Anti-allergic agent > DG01557  Histamine receptor antagonist > DG01482  Histamine receptor H1 antagonist > DG00385  Promethazine
- Drug groups > Metabolizing enzyme substrate > DG01644  CYP2D6 substrate > DG00385  Promethazine
- Target-based classification of drugs > G Protein-coupled receptors > Rhodopsin family > Histamine > HRH1
- Drug metabolizing enzymes and transporters [br08309.html] > Drug metabolizing enzymes

[Comment]
- Phenothiazine derivative
- ATC code: D04AA10 R06AD02
- Chemical structure group: DG00385
- Product (DG00385): D00480<JP/US> D03290<JP> D08768<JP>

[Cross-references]
- CAS: 17693-51-5
- PubChem: 7848305
- ChEBI: 32059
- LigandBox: D01242
- NIKKAJI: J290.364D
